MNXR195862: R05582

Reaction: NADH + 2-Oxocyclohexane-1-carbonyl-CoA + 5 H(+) = 2-hydroxycyclohexane-1-carbonyl-CoA + NAD(+)
Mass and charge balanced.
Compounds:
- NADH (MNXM10; chebi:57945), C21H27N7O14P2, charge -2, SMILES NC(=O)C1=CN([C@@H]2O[C@H](COP(=O)([O-])OP(=O)([O-])OC[C@H]3O[C@@H](N4C=NC5=C4N=CN=C5N)[C@H](O)[C@@H]3O)[C@@H](O)[C@H]2O)C=CC1
- 2-Oxocyclohexane-1-carbonyl-CoA (MNXM1371925; seedM:cpd06705), C28H40N7O18P3S, charge -4, SMILES CC(C)(COP(=O)([O-])OP(=O)([O-])OC[C@H]1O[C@@H](N2C=NC3=C(N)N=CN=C32)[C@H](O)[C@@H]1OP(=O)([O-])[O-])[C@@H](O)C(=O)NCCC(=O)NCCSC(=O)C1=C(O)CCCC1
- H(+) (MNXM1; mnx:PROTON), H, charge 1, SMILES [H+]
- 2-hydroxycyclohexane-1-carbonyl-CoA (MNXM738006; chebi:28169), C28H46N7O18P3S, charge 0, SMILES CC(C)(COP(=O)(O)OP(=O)(O)OC[C@H]1O[C@@H](N2C=NC3=C2N=CN=C3N)[C@H](O)[C@@H]1OP(=O)(O)O)[C@@H](O)C(=O)NCCC(=O)NCCSC(=O)C1CCCCC1O
- NAD(+) (MNXM8; chebi:57540), C21H26N7O14P2, charge -1, SMILES NC(=O)C1=CC=C[N+]([C@@H]2O[C@H](COP(=O)([O-])OP(=O)([O-])OC[C@H]3O[C@@H](N4C=NC5=C4N=CN=C5N)[C@H](O)[C@@H]3O)[C@@H](O)[C@H]2O)=C1
EC numbers: 1.1.1.-

The same reaction in each source database:
- ModelSEED rxn03864 (R05582): NAD + 2-Hydroxycyclohexane-1-carboxyl-CoA = NADH + H+ + 2-Oxocyclohexane-1-carbonyl-CoA
